(S-methyl-L-cysteinyl)adenylate (cpd46341) in ModelSEED biochemistry

formula C14H21N6O8PS, charge 0, mass 464.389; SMILES CSC[C@H]([NH3+])C(=O)OP(=O)([O-])OC[C@H]1O[C@@H](n2cnc3c(N)ncnc32)[C@H](O)[C@@H]1O; InChIKey ALCSVKVDCXLCDP-WFMPWKQPSA-N

Synonyms: S-methyl-L-cysteine-AMP; S-methyl-L-cysteinyl-adenylate

MetaCyc CPD-23525

Formed in:
- S-Adenosyl-L-methionine + cysteine-AMP <=> S-Adenosyl-homocysteine + H+ + (S-methyl-L-cysteinyl)adenylate (rxn60311)
Consumed in:
- 2 ATP + 4 S-Adenosyl-L-methionine + 2 L-Cysteine + 2 HQA-D-Cys-Gly-NRPS + 2 (S-methyl-L-cysteinyl)adenylate <=> 2 PPi + 4 AMP + 10 H+ + 2 ACP + thiocoraline dithiol (rxn58209)